A KEGG ortholog group

Pathways
Cytoskeleton in muscle cells (map04820)

Diseases
Dilated cardiomyopathy (H00294)
Nemaline myopathy (H00698)
Megacystis microcolon intestinal hypoperistalsis syndrome (H01869)

Functional classification
KEGG Orthology (KO) > Brite Hierarchies > Protein families: signaling and cellular processes > Cytoskeleton proteins
Cytoskeleton proteins > Eukaryotic cytoskeleton proteins > Actin filaments / Microfilaments > Actin-binding proteins > Others

The ortholog described above: leiomodin
KEGG ortholog K22030
Symbol: LMOD

Genes in model organisms
Homo sapiens (human): LMOD1, LMOD2, LMOD3
Mus musculus (house mouse): Lmod3, Lmod2, Lmod1
Rattus norvegicus (rat): Lmod2, Lmod1, Lmod3
Danio rerio (zebrafish): lmod3, lmod2b, lmod1b

References
Dong Q et al. Cloning and sequencing of a novel 64-kDa autoantigen recognized by patients with autoimmune thyroid disease. J Clin Endocrinol Metab 72:1375-81 (1991) PMID:2026759
Chereau D et al. Leiomodin is an actin filament nucleator in muscle cells. Science 320:239-43 (2008) doi:10.1126/science.1155313
Yuen M et al. Leiomodin-3 dysfunction results in thin filament disorganization and nemaline myopathy. J Clin Invest 124:4693-708 (2014) doi:10.1172/JCI75199
